Reaction: AH2 (MNXM1102421) + betaine aldehyde (MNXM457) = A (MNXM35) + choline (MNXM90)
Not balanced or not checked.
Compounds:
- AH2 (MNXM1102421; seedM:cpd11610)
- betaine aldehyde (MNXM457; chebi:15710), C5H12NO, charge 1, SMILES C[N+](C)(C)CC=O
- A (MNXM35; chebi:13193), H4*, charge 0, SMILES [H][*]([H])([H])[H]
- choline (MNXM90; chebi:15354), C5H14NO, charge 1, SMILES C[N+](C)(C)CCO

The same reaction in each source database:
- ModelSEED: Choline + A = Betaine aldehyde + AH2

Names: choline:acceptor 1-oxidoreductase; R01025; choline dehydrogenase
EC numbers: 1.1.99.1 (choline dehydrogenase)
Source identifiers: ModelSEED rxn05921
MetaNetX MNXR189409
